MNXR197835: trans-cinnamate 4-monooxygenase

Reaction: 4-coumarate (MNXM1370020) + NADP(+) (MNXM5) + H2O (WATER) = (E)-cinnamate (MNXM1371727) + H(+) (MNXM1) + O2 (MNXM735438) + NADPH (MNXM738702)
Mass and charge balanced.
Compounds:
- 4-coumarate (MNXM1370020; chebi:32373), C9H7O3, charge -1, SMILES O=C([O-])C=CC1=CC=C(O)C=C1
- NADP(+) (MNXM5; chebi:58349), C21H25N7O17P3, charge -3, SMILES NC(=O)C1=CC=C[N+]([C@@H]2O[C@H](COP(=O)([O-])OP(=O)([O-])OC[C@H]3O[C@@H](N4C=NC5=C4N=CN=C5N)[C@H](OP(=O)([O-])[O-])[C@@H]3O)[C@@H](O)[C@H]2O)=C1
- H2O (WATER; mnx:WATER), H2O, charge 0, SMILES [H]O[H]
- (E)-cinnamate (MNXM1371727; chebi:15669), C9H7O2, charge -1, SMILES O=C([O-])/C=C/C1=CC=CC=C1
- H(+) (MNXM1; mnx:PROTON), H, charge 1, SMILES [H+]
- O2 (MNXM735438; chebi:15379), O2, charge 0, SMILES O=O
- NADPH (MNXM738702; chebi:57783), C21H26N7O17P3, charge -4, SMILES NC(=O)C1=CN([C@@H]2O[C@H](COP(=O)([O-])OP(=O)([O-])OC[C@H]3O[C@@H](N4C=NC5=C4N=CN=C5N)[C@H](OP(=O)([O-])[O-])[C@@H]3O)[C@@H](O)[C@H]2O)C=CC1
EC numbers: 1.14.14.91 (trans-cinnamate 4-monooxygenase)

The same reaction in each source database:
- SABIO-RK 2223: H+ + NADPH + O2 + trans-Cinnamate = H2O + NADP+ + 4-Coumarate
